Curated chemical-gene interactions, Comparative Toxicogenomics Database
Organism: Mus musculus

Interactions in context:
- the compound inhibits the reaction [[Antigens, Dermatophagoides co-treated with Dinitrochlorobenzene] results in increased expression of IFNG mRNA] (PMID 23499868)
- the compound inhibits the reaction [Dinitrofluorobenzene results in increased expression of IFNG mRNA] (PMID 23499868)
- the compound inhibits the reaction [[Antigens, Dermatophagoides co-treated with Dinitrochlorobenzene] results in increased expression of IL10 mRNA] (PMID 23499868)
- the compound inhibits the reaction [[Antigens, Dermatophagoides co-treated with Dinitrochlorobenzene] results in increased expression of IL17A mRNA] (PMID 23499868)
- the compound inhibits the reaction [Dinitrofluorobenzene results in increased expression of IL17A mRNA] (PMID 23499868)
- the compound inhibits the reaction [[Antigens, Dermatophagoides co-treated with Dinitrochlorobenzene] results in increased expression of IL22 mRNA] (PMID 23499868)
- the compound inhibits the reaction [[Antigens, Dermatophagoides co-treated with Dinitrochlorobenzene] results in increased expression of IL31 mRNA] (PMID 23499868)
- the compound inhibits the reaction [[Antigens, Dermatophagoides co-treated with Dinitrochlorobenzene] results in increased expression of IL4 mRNA] (PMID 23499868)
- the compound inhibits the reaction [[Antigens, Dermatophagoides co-treated with Dinitrochlorobenzene] results in increased expression of IL5 mRNA] (PMID 23499868)
- the compound inhibits the reaction [[Antigens, Dermatophagoides co-treated with Dinitrochlorobenzene] results in increased expression of TNF mRNA] (PMID 23499868)
- the compound inhibits the reaction [Dinitrofluorobenzene results in increased expression of TNF mRNA] (PMID 23499868)
- the compound inhibits the reaction [[Antigens, Dermatophagoides co-treated with Dinitrochlorobenzene] results in increased expression of TSLP mRNA] (PMID 23499868)

Compound: oleanolic acid 3-acetate (MeSH C052658)
